Forebrain morphogenesis enabled by ctr9 Drer
GO-CAM causal activity model. Organism: Danio rerio.
Gene products: ctr9

Activities:
1. activity of ctr9 [mutant phenotype: PMID 35717577]
   is causally upstream of or within forebrain morphogenesis [mutant phenotype: PMID 35717577]